B3GNT2 (HGNC:15629)
Organism: Homo sapiens
Type: Gene Ontology causal activity model

Activities:
1. N-acetyllactosaminide beta-1,3-N-acetylglucosaminyltransferase activity, enabled by B3GNT2 [direct assay: PMID 14706853]

Gene products: B3GNT2